EC 2.1.1.368: [histone H3]-lysine9 N-dimethyltransferase (BRENDA)
Reaction: 2 S-adenosyl-L-methionine + = 2 S-adenosyl-L-homocysteine +
Synonyms: EHMT1, EHMT2, G9a, GLP, H3 lysine-9 specific histone-lysine N-methyltransferase, KMT1C, KMT1D, SDG32, SET1, SET13, SET32, SUVH1, SuvH2, SUVR1
BRENDA pathways: carnitine metabolism
KEGG pathways: Lysine degradation

Naumann, K.; Fischer, A.; Hofmann, I.; Krauss, V.; Phalke, S.; Irmler, K.; Hause, G.; Aurich, A.C.; Dorn, R.; Jenuwein, T.; Reuter, G. Pivotal role of AtSUVH2 in heterochromatic histone methylation and gene silencing in Arabidopsis (2005), EMBO J., 24, 1418-1429 .
Organisms: Arabidopsis thaliana
Protein: SUVH2 (O22781) (isoform SuvH2)
Function: physiological function (in SUVH2 null plants, mono- and dimethyl H3K9, mono- and dimethyl H3K27, and monomethyl H4K20 are significantly reduced. Loss of function suppresses, whereas overexpression enhances, gene silencing, causes ectopic heterochromatization and significant growth defects. Modification of transgene silencing by SUVH2 is partially transmitted to the offspring plants. This epigenetic stability correlates with heritable changes in DNA methylation. Mutational dissection of SUVH2 indicates an implication of its N-terminus and YDG domain in directing DNA methylation to target sequences. Gene silencing by SUVH2 depends on MET1 and DDM1, but not CMT3)
Localisation: nucleus
Names used: SuvH2

Yu, Y.; Dong, A.; Shen, W.H Molecular characterization of the tobacco SET domain protein NtSET1 unravels its role in histone methylation, chromatin binding, and segregation (2004), Plant J., 40, 699-711 .
Organisms: Nicotiana tabacum
Protein: SUVH1 (Q93YF5)
Natural substrates and products: S-adenosyl-L-methionine + [histone H3]-L-lysine9 -> S-adenosyl-L-homocysteine + [histone H3]-N6-methyl-L-lysine9; S-adenosyl-L-methionine + [histone H3]-N6-methyl-L-lysine9 -> S-adenosyl-L-homocysteine + [histone H3]-N6,N6-dimethyl-L-lysine9
Substrates and products: SET1 methylates both K9 and less efficiently K27 of histone H3 in vitro, reactions of EC 2.1.1.368 and 2.1.1.371, respectively; S-adenosyl-L-methionine + a [histone H3]-L-lysine9 -> S-adenosyl-L-homocysteine + a [histone H3]-N6-methyl-L-lysine9; S-adenosyl-L-methionine + a [histone H3]-N6-methyl-L-lysine9 -> S-adenosyl-L-homocysteine + a [histone H3]-N6,N6-dimethyl-L-lysine9
Function: physiological function (SET1 methylates both K9 and K27 of histone H3 in vitro. Ectopic expression of SET1 increases the amount of dimethylated H3K9 and induces chromosome-segregation defects in tobacco BY2 cells. The histone methyltransferase activity, the association with specific chromatin regions and with condensed chromosomes, and the cellular effects largely depend on the C-terminal region including the SET domain of the protein. The N-terminal part of SET1 is capable of targeting the green fluorescent protein to interphase chromatin. SET1 binds LHP1, the Arabidopsis homolog of animal heterochromatin protein 1, and LHP1 colocalizes with heterochromatin containing high amounts of dimethylated H3K9); physiological function (ectopic expression of SET1 increases the amount of dimethylated H3K9 and induces chromosome-segregation defects in tobacco BY2 cells. The histone methyltransferase activity, the association with specific chromatin regions and with condensed chromosomes, and the cellular effects largely depend on the C-terminal region including the SET domain of the protein. The N-terminal part of SET1 is capable of targeting the green fluorescent protein to interphase chromatin. SET1 binds LHP1, the Arabidopsis homolog of animal heterochromatin protein 1, and LHP1 colocalizes with heterochromatin containing high amounts of dimethylated H3K9)
Names used: SET1; SUVH1

Basavapathruni, A.; Gureasko, J.; Porter Scott, M.; Hermans, W.; Godbole, A.; Leland, P.A.; Boriack-Sjodin, P.A.; Wigle, T.J.; Copeland, R.A.; Riera, T.V. Characterization of the enzymatic activity of SETDB1 and its 1 1 complex with ATF7IP (2016), Biochemistry, 55, 1645-1651 .
Organisms: Homo sapiens
Protein: SETDB1 (Q15047) (cf. EC 2.1.1.366)
Substrates and products: H3K9 methylation by SETDB1 occurs in a distributive manner; S-adenosyl-L-methionine + [histone H3 peptide 1-15]-L-lysine9 -> S-adenosyl-L-homocysteine + [histone H3 peptide 1-15]-N6-methyl-L-lysine9; S-adenosyl-L-methionine + [histone H3 peptide 1-15]-N6,N6-dimethyl-L-lysine9 -> S-adenosyl-L-homocysteine + [histone H3 peptide 1-15]-N6,N6,N6-trimethyl-L-lysine9; S-adenosyl-L-methionine + [histone H3 peptide 1-15]-N6-methyl-L-lysine9 -> S-adenosyl-L-homocysteine + [histone H3 peptide 1-15]-N6,N6-dimethyl-L-lysine9
Inhibitors (-): ATF7IP (SETDB1 partner protein. SETDB1 and the SETDB1:ATF7IP complex efficiently catalyze both monomethylation and dimethylation of H3K9 peptide substrates. The activity of the binary complex is 4fold lower than SETDB1 alone)
KM: 0.28 mM for [histone H3 peptide 1-15]-L-lysine9 (SETDB1:ATF7IP complex, pH 7.6, 23°C); 0.41 mM for [histone H3 peptide 1-15]-L-lysine9 (pH 7.6, 23°C); 0.41 mM for [histone H3 peptide 1-15]-N6-methyl-L-lysine9 (SETDB1:ATF7IP complex, pH 7.6, 23°C); 0.53 mM for S-adenosyl-L-methionine (substrate [histoneH3 peptide 1-15]-L-lysine9, SETDB1:ATF7IP complex, pH 7.6, 23°C); 0.54 mM for S-adenosyl-L-methionine (substrate [histoneH3 peptide 1-15]-N6-methyl-L-lysine9, SETDB1:ATF7IP complex, pH 7.6, 23°C); 0.56 mM for S-adenosyl-L-methionine (substrate [histoneH3 peptide 1-15]-N6-methyl-L-lysine9, pH 7.6, 23°C); 0.59 mM for [histone H3 peptide 1-15]-N6-methyl-L-lysine9 (pH 7.6, 23°C); 0.68 mM for S-adenosyl-L-methionine (substrate [histoneH3 peptide 1-15]-L-lysine9, pH 7.6, 23°C)
kcat: 0.027 s-1 for [histone H3 peptide 1-15]-L-lysine9 (SETDB1:ATF7IP complex, pH 7.6, 23°C); 0.045 s-1 for [histone H3 peptide 1-15]-N6-methyl-L-lysine9 (SETDB1:ATF7IP complex, pH 7.6, 23°C); 0.072 s-1 for S-adenosyl-L-methionine (substrate [histone H3 peptide 1-15]-L-lysine9, SETDB1:ATF7IP complex, pH 7.6, 23°C); 0.09 s-1 for S-adenosyl-L-methionine (substrate [histone H3 peptide 1-15]-N6-methyl-L-lysine9, SETDB1:ATF7IP complex, pH 7.6, 23°C); 0.192 s-1 for [histone H3 peptide 1-15]-L-lysine9 (pH 7.6, 23°C); 0.293 s-1 for [histone H3 peptide 1-15]-N6-methyl-L-lysine9 (pH 7.6, 23°C); 0.337 s-1 for S-adenosyl-L-methionine (substrate [histone H3 peptide 1-15]-L-lysine9, pH 7.6, 23°C); 0.352 s-1 for S-adenosyl-L-methionine (substrate [histone H3 peptide 1-15]-N6-methyl-L-lysine9, pH 7.6, 23°C)
kcat/KM: 0.095 mM-1 s-1 for [histone H3 peptide 1-15]-L-lysine9 (SETDB1:ATF7IP complex, pH 7.6, 23°C); 0.11 mM-1 s-1 for [histone H3 peptide 1-15]-N6-methyl-L-lysine9 (SETDB1:ATF7IP complex, pH 7.6, 23°C); 0.135 mM-1 s-1 for S-adenosyl-L-methionine (substrate [histoneH3 peptide 1-15]-L-lysine9, SETDB1:ATF7IP complex, pH 7.6, 23°C); 0.167 mM-1 s-1 for S-adenosyl-L-methionine (substrate [histoneH3 peptide 1-15]-N6-methyl-L-lysine9, SETDB1:ATF7IP complex, pH 7.6, 23°C); 0.467 mM-1 s-1 for [histone H3 peptide 1-15]-L-lysine9 (pH 7.6, 23°C); 0.495 mM-1 s-1 for S-adenosyl-L-methionine (substrate [histoneH3 peptide 1-15]-L-lysine9, pH 7.6, 23°C); 0.497 mM-1 s-1 for [histone H3 peptide 1-15]-N6-methyl-L-lysine9 (pH 7.6, 23°C); 0.628 mM-1 s-1 for S-adenosyl-L-methionine (substrate [histoneH3 peptide 1-15]-N6-methyl-L-lysine9, pH 7.6, 23°C)

Li, S.; Liu, L.; Li, S.; Gao, L.; Zhao, Y.; Kim, Y.J.; Chen, X. SUVH1, a Su(var)3-9 family member, promotes the expression of genes targeted by DNA methylation (2016), Nucleic Acids Res., 44, 608-620 .
Organisms: Arabidopsis thaliana
Protein: SUVH1 (Q9FF80)
Function: physiological function (SUVH1 acts as an anti-silencing factor and promotes the expression of several endogenous genes with promoter DNA methylation. SUVH1 mutation does not alter DNA methylation levels, thus, SUVH1 functions downstream of DNA methylation. Histone H3 lysine 4 trimethylation is reduced in a SUVH1 mutant, in contrast, H3K9 methylation levels remain unchanged)
Names used: SUVH1

Harris, C.J.; Scheibe, M.; Wongpalee, S.P.; Liu, W.; Cornett, E.M.; Vaughan, R.M.; Li, X.; Chen, W.; Xue, Y.; Zhong, Z.; Yen, L.; Barshop, W.D.; Rayatpisheh, S.; Gallego-Bartolome, J.; Groth, M.; Wang, Z.; Wohlschlegel, J.A.; Du, J.; Rothbart, S.B.; Butter, F.; Jacobsen, S.E. A DNA methylation reader complex that enhances gene transcription (2018), Science, 362, 1182-1186 .
Organisms: Arabidopsis thaliana
Protein: SUVH1 (Q9FF80)
Function: physiological function (SUVH1 binds methylated DNA in vitro, is associated with euchromatic methylation in vivo, and forms a complex with two DNAJ domain-containing homologs, DNAJ1 and DNAJ2. Ectopic recruitment of DNAJ1 enhances gene transcription)
Names used: H3 lysine-9 specific histone-lysine N-methyltransferase; SUVH1